6 reactions in ModelSEED biochemistry, ordered through shared intermediates.

1. rxn00159 | (S)-malate:NAD+ oxidoreductase (decarboxylating) | NAD + L-Malate <=> NADH + CO2 + Pyruvate | EC 1.1.1.38, 1.1.1.39
2. rxn00168 | pyruvate carboxy-lyase (acetaldehyde-forming) | Pyruvate + H+ => CO2 + Acetaldehyde | EC 4.1.1.1; dG'0 -3.5 +/- 1.2 kcal/mol (Group contribution)
3. rxn00543 | ethanol:NAD+ oxidoreductase | NAD + Ethanol <=> NADH + H+ + Acetaldehyde | EC 1.1.1.1, 1.1.1.71; dG'0 4.6 +/- 2.1 kcal/mol (openTECR)
4. rxn00330 | acetyl-CoA:glyoxylate C-acetyltransferase (thioester-hydrolysing, carboxymethyl-forming) | CoA + H+ + L-Malate <=> H2O + Acetyl-CoA + Glyoxalate | EC 2.3.3.9, 4.1.3.2; dG'0 8.1 +/- 0.5 kcal/mol (eQuilibrator)
5. rxn00175 | Acetate:CoA ligase (AMP-forming) | ATP + CoA + Acetate <=> PPi + AMP + Acetyl-CoA | EC 6.2.1.1; dG'0 -1.4 +/- 0.5 kcal/mol (openTECR)
6. rxn19293 | chitin deacetylase | H2O + CHITIN <=> Acetate + Chitosan | EC 3.5.1.41

Name of this MetaCyc pathway: chitin degradation to ethanol
Classes: Generation of Precursor Metabolite and Energy
Contains: acetaldehyde biosynthesis I; acetaldehyde biosynthesis II; acetate conversion to acetyl-CoA; L-malate degradation II; pyruvate fermentation to ethanol II